Left side:
- selenophosphate: CHEBI:16144; formula O3PSe, charge -3; SMILES [O-]P([O-])([O-])=[Se]
- UDP-alpha-D-glucose [UDP-α-D-glucose(2−)]: CHEBI:58885; formula C15H22N2O17P2, charge -2; SMILES O=c1ccn([C@@H]2O[C@H](COP(=O)([O-])OP(=O)([O-])O[C@H]3O[C@H](CO)[C@@H](O)[C@H](O)[C@H]3O)[C@@H](O)[C@H]2O)c(=O)[nH]1
- H2O [water]: CHEBI:15377; formula H2O, charge 0; SMILES O
Right side:
- 1-seleno-beta-D-glucose [1-seleno-β-D-glucose(1−)]: CHEBI:232347; formula C6H11O5Se, charge -1; SMILES OC[C@H]1O[C@@H]([Se-])[C@H](O)[C@@H](O)[C@@H]1O
- UDP [UDP(3−)]: CHEBI:58223; formula C9H11N2O12P2, charge -3; SMILES O=c1ccn([C@@H]2O[C@H](COP(=O)([O-])OP(=O)([O-])[O-])[C@@H](O)[C@H]2O)c(=O)[nH]1
- phosphate [hydrogenphosphate]: CHEBI:43474; formula HO4P, charge -2; SMILES O=P([O-])([O-])O
- H(+) [hydron]: CHEBI:15378; formula H, charge 1; SMILES [H+]
Reaction SMILES (left to right): [O-]P([O-])([O-])=[Se].O=C1C=CN([C@@H]2O[C@H](COP(=O)([O-])OP(=O)([O-])O[C@H]3O[C@H](CO)[C@@H](O)[C@H](O)[C@H]3O)[C@@H](O)[C@H]2O)C(=O)N1.[H]O[H]>>OC[C@H]1O[C@@H]([Se-])[C@H](O)[C@@H](O)[C@@H]1O.O=C1C=CN([C@@H]2O[C@H](COP(=O)([O-])OP(=O)([O-])[O-])[C@@H](O)[C@H]2O)C(=O)N1.O=P([O-])([O-])O.[H+]
Status: approved, chemically balanced.

Literature: PMID:38395953

These participants make up RHEA:82451: selenophosphate + UDP-alpha-D-glucose + H2O = 1-seleno-beta-D-glucose + UDP + phosphate + H(+)
